Curated lipid reactions of one Homo sapiens enzyme (SwissLipids):

- H2O + ATP + Sphingomyelin (d18:1(4E)) => H+ + Sphingomyelin (d18:1(4E)) + ADP + phosphate [RHEA:38904]
- H2O + 1,2-diacyl-sn-glycero-3-phosphoethanolamine + ATP => 1,2-diacyl-sn-glycero-3-phosphoethanolamine + phosphate + ADP + H+ [RHEA:36440]
- ATP + 1,2-diacyl-sn-glycero-3-phosphocholine + H2O => H+ + phosphate + 1,2-diacyl-sn-glycero-3-phosphocholine + ADP [RHEA:38584]

Name of this entry: ABCB4 (Phosphatidylcholine translocator ABCB4, P21439), Homo sapiens.